Pathway figure: C7ORF41 Alleviates Ferroptosis Via the Keap1/Nrf2/HO-1 Axis in Endotoxin-Associated Acute Kidney Injury
Paper: C7ORF41 Alleviates Ferroptosis Via the Keap1/Nrf2/HO-1 Axis in Endotoxin-Associated Acute Kidney Injury. Xi Yu, et al. Inflammation. 2025 Jul 14;48(6). PMC12722326, F7
Automatic matches of the figure's words to Homo sapiens gene names (unchecked): SLC3A2, KEAP1, GPX4, SLC7A11
Automatic matches of the figure's words to Mus musculus gene names (unchecked): Slc3a2, Keap1, Gpx4, Slc7a11

Caption: Based on the above results, C7ORF41 may alleviate ferroptosis through Keap1/Nrf2/HO-1 pathway in EA-AKI
